KCND2: pathway-derived functional interactions
Reactome functional interaction network. Organism: Homo sapiens.

KCND2 is functionally linked, without direction, to [same complex] KCNAB1, KCNAB2, KCNAB3, KCNIP1, KCNIP2, KCNIP3, KCNIP4.